XMP biosynthesis via salvage pathway in Lactobacillus gasseri (strain ATCC 33323 / DSM 20243 / BCRC 14619 / CIP 102991 / JCM 1131 / KCTC 3163 / NCIMB 11718 / NCTC 13722 / AM63)

Class: Purine metabolism

Sub-pathway: XMP from xanthine
Step 1 of 1: Xanthine phosphoribosyltransferase, gene xpt (LGAS_0229), UniProt Q046I4, EC 2.4.2.22
  XMP + diphosphate = xanthine + 5-phospho-alpha-D-ribose 1-diphosphate [RHEA:10800]
  Location: Cytoplasm
  Function: Converts the preformed base xanthine, a product of nucleic acid breakdown, to xanthosine 5'-monophosphate (XMP), so it can be reused for RNA or DNA synthesis.
  Evidence for the pathway: by sequence model
